Organism: Jannaschia sp. CCS1
Source: RegPrecise 3
Regulator type: Transcription factor
Regulation mode: repressor (activator)
Size: 1 genes in 1 operons
Method: comparative genomics reconstruction; positions are relative to the first gene's start codon

Regulated operons:
- bhmT. Site: ATGAAAATGATGCAT at -90 (score 4.2). Genes: bhmT (Jann_2547): Betaine--homocysteine S-methyltransferase (EC 2.1.1.5).

Regulon: MetR regulon
Biological process: Methionine biosynthesis
Effector: Homocysteine
Regulator family: LysR
Regulator locus tag: Jann_1027
Regulog: MetR - Rhodobacterales
